LY382884
organism not stated, Comparative Toxicogenomics Database, MeSH C400802

Interactions in context:
- LY382884 binds to and results in decreased activity of GRIK1 protein (PMID 12080343)
